Compound: Caffeoyl-CoA
KEGG compound C00323
Also called: (2E)-3-(3,4-Dihydroxyphenyl)prop-2-enoyl-CoA

## Properties
- Formula: C30H42N7O19P3S
- Exact mass: 929.1469
- Mol weight: 929.68

## Reactions
- Caffeic aldehyde + CoA + NADP+ <=> Caffeoyl-CoA + NADPH + H+ (R01941, EC 1.2.1.44)
- S-Adenosyl-L-methionine + Caffeoyl-CoA <=> S-Adenosyl-L-homocysteine + Feruloyl-CoA (R01942, EC 2.1.1.104)
- ATP + Caffeate + CoA <=> AMP + Diphosphate + Caffeoyl-CoA (R01943, EC 6.2.1.12)
- Caffeoyl-CoA + Putrescine <=> CoA + N-Caffeoylputrescine (R01944, EC 2.3.1.138)
- Caffeoyl-CoA + Quinate <=> CoA + Chlorogenate (R01945, EC 2.3.1.133, 2.3.1.99)
- Caffeoyl-CoA + Isocitrate <=> CoA + 2-Caffeoylisocitrate (R01946, EC 2.3.1.126)
- Caffeoyl-CoA + (R)-3-(3,4-Dihydroxyphenyl)lactate <=> CoA + Rosmarinate (R03374, EC 2.3.1.140)
- 5-O-Caffeoylshikimic acid + CoA <=> Caffeoyl-CoA + Shikimate (R07433, EC 2.3.1.133)
- p-Coumaroyl-CoA <=> Caffeoyl-CoA (R07436, EC 1.14.13.-)
- Pelargonidin 3-O-glucoside + Caffeoyl-CoA <=> Pelargonidin 3-O-(6-caffeoyl-beta-D-glucoside) + CoA (R07873, EC 2.3.1.215)
- Pelargonin + Caffeoyl-CoA <=> Pelargonidin 3-O-(6-caffeoyl-beta-D-glucoside) 5-O-beta-D-glucoside + CoA (R07876, EC 2.3.1.215)
- Delphinidin 3-O-glucoside + Caffeoyl-CoA <=> Delphinidin 3-O-(6-caffeoyl-beta-D-glucoside) + CoA (R07926, EC 2.3.1.215)
- Cyanidin 3-O-glucoside + Caffeoyl-CoA <=> Cyanidin 3-(6-p-caffeoyl)glucoside + CoA (R07928, EC 2.3.1.215)
- Pelargonin + Caffeoyl-CoA <=> Pelargonidin 3-glucoside 5-caffeoylglucoside + CoA (R07930, EC 2.3.1.153)
- Cyanidin 3,5-O-diglucoside + Caffeoyl-CoA <=> Cyanidin 3-glucoside 5-caffeoylglucoside + CoA (R07931, EC 2.3.1.153)
- Delphinidin 3,5-diglucoside + Caffeoyl-CoA <=> Delphinidin 3-glucoside 5-caffoyl-glucoside + CoA (R07944, EC 2.3.1.153)
- Caffeoyl-CoA + 3 Malonyl-CoA <=> Eriodictyol chalcone + 4 CoA + 3 CO2 (R07988, EC 2.3.1.74)
- Dihydrocaffeoyl-CoA + Caffeate <=> 3,4-Dihydroxyphenylpropanoate + Caffeoyl-CoA (R11206, EC 2.8.3.23)
- Dihydrocaffeoyl-CoA + 2 NAD+ + 2 Reduced ferredoxin <=> Caffeoyl-CoA + 2 NADH + 2 Oxidized ferredoxin (R11674, EC 1.3.1.108)
- Caffeoyl-CoA + 5-Hydroxyanthranilate <=> Avenanthramide C + CoA (R12737, EC 2.3.1.302)
- Caffeoyl-CoA <=> Esculetin (R12880)

## Pathways
- Phenylpropanoid biosynthesis (map00940)
- Flavonoid biosynthesis (map00941)
- Stilbenoid, diarylheptanoid and gingerol biosynthesis (map00945)
- Biosynthesis of various alkaloids (map00996)
- Biosynthesis of various plant secondary metabolites (map00999)
- Biosynthesis of phenylpropanoids (map01061)
- Biosynthesis of alkaloids derived from shikimate pathway (map01063)
- Metabolic pathways (map01100)
- Biosynthesis of secondary metabolites (map01110)
- Degradation of aromatic compounds (map01220)

## Modules
- Monolignol biosynthesis, phenylalanine/tyrosine => monolignol (M00039)

## Classification
- Lipids > FA  Fatty acyls > FA07 Fatty esters > FA0705 Fatty acyl CoAs
- Phytochemical compounds > Phenylpropanoids > Monolignols > Caffeate derivatives

## Cross-references
- CAS: 53034-79-0
- PubChem: 3617
- LIPIDMAPS: LMFA07050293
- KNApSAcK: C00007281
- PDB-CCD: H5L[PDBj]
- NIKKAJI: J869.389G
